# GcvR regulon

Organism: Pseudomonas fluorescens Pf-5
Source: RegPrecise 3
Regulator type: Transcription factor
Regulation mode: activator
Size: 4 genes in 1 operons
Method: comparative genomics reconstruction; positions are relative to the first gene's start codon

Regulated operons:
- gcvH-gcvP-sdaA-gcvT. Sites: CTGTACTGAAAGCGCTACAG at -280 (score 5); GTGGAACGATTTCGCTACAA at -261 (score 5.7); CTGTAGCGTTTTCGCTACGG at -180 (score 5.5). Genes: gcvH (PFL_4640): Glycine cleavage system H protein; gcvP (PFL_4641): Glycine dehydrogenase [decarboxylating] (glycine cleavage system P protein) (EC 1.4.4.2); sdaA (PFL_4642): L-serine dehydratase (EC 4.3.1.17); gcvT (PFL_4643): Aminomethyltransferase (glycine cleavage system T protein) (EC 2.1.2.10).

Biological process: Glycine metabolism
Effector: Glycine
Regulator family: TyrR
Regulator locus tag: PFL_4639
Regulog: GcvR - Pseudomonadales
